Ligand: COL18A1
Organism: Homo sapiens
Protein name: Collagen alpha-1(XVIII) chain

Receptors in cell-cell communication lists:
GPC1 (Glypican-1): listed by Baccin 2019 (via LIANA), CellTalkDB, ConnectomeDB2025, EMBRACE (via LIANA), HPMR (via LIANA), LIANA consensus, LRdb, NicheNet v1, NicheNet v2, OmniPath ligrecextra, Ramilowski 2015, Raredon 2019, connectomeDB2020, iTALK; secreted ligand; literature supported; stimulation; Collagens; PMID 11336704
ITGA5 (Integrin alpha-5): listed by CellTalkDB, Cellinker (via LIANA), ConnectomeDB2025, EMBRACE (via LIANA), LIANA consensus, LRdb, NicheNet v1, NicheNet v2, OmniPath ligrecextra, Ramilowski 2015, Raredon 2019, connectomeDB2020, iTALK; secreted ligand; literature supported; stimulation; Collagens; PMID 12682293, 11158588
KDR (Vascular endothelial growth factor receptor 2): listed by Baccin 2019 (via LIANA), CellTalkDB, Cellinker (via LIANA), ConnectomeDB2025, EMBRACE (via LIANA), LIANA consensus, LRdb, NicheNet v1, NicheNet v2, OmniPath ligrecextra, Ramilowski 2015, connectomeDB2020, iTALK; secreted ligand; inferred from the human pair; literature supported; predicted; PMID 12682293, 12029087
ITGB1 (Integrin beta-1): listed by CellTalkDB, Cellinker (via LIANA), ConnectomeDB2025, EMBRACE (via LIANA), LRdb, NicheNet v1, NicheNet v2, OmniPath ligrecextra, Ramilowski 2015, Raredon 2019, connectomeDB2020, iTALK; secreted ligand; literature supported; stimulation; Collagens; PMID 12682293
GPC4 (Glypican-4): listed by Baccin 2019 (via LIANA), CellTalkDB, ConnectomeDB2025, EMBRACE (via LIANA), LIANA consensus, LRdb, NicheNet v2, OmniPath ligrecextra, Ramilowski 2015, connectomeDB2020, iTALK; secreted ligand; inferred from the human pair; literature supported; PMID 11336704
ITGB3 (Integrin beta-3): listed by CellTalkDB, ConnectomeDB2025, LIANA consensus, LRdb, NicheNet v1, OmniPath ligrecextra; predicted; PMID 12682293
ITGA3 (Integrin alpha-3): listed by CellTalkDB, LIANA consensus, LRdb, NicheNet v1, OmniPath ligrecextra; predicted; PMID 32196115
ITGB5 (Integrin beta-5): listed by CellTalkDB, LIANA consensus, LRdb, NicheNet v1, OmniPath ligrecextra; predicted; PMID 32196115
PTPRS (Receptor-type tyrosine-protein phosphatase S): listed by Baccin 2019 (via LIANA), ConnectomeDB2025, LIANA consensus, NicheNet v2, connectomeDB2020; secreted ligand; inferred from the human pair; PMID 11865065
ITGA1+ITGB1: listed by CellPhoneDB (via LIANA), ICELLNET (via LIANA), LIANA consensus
ITGA10+ITGB1: listed by CellPhoneDB (via LIANA), ICELLNET (via LIANA), LIANA consensus
ITGA11+ITGB1: listed by CellPhoneDB (via LIANA), ICELLNET (via LIANA), LIANA consensus
ITGA2+ITGB1: listed by CellPhoneDB (via LIANA), ICELLNET (via LIANA), LIANA consensus
ITGAV (Integrin alpha-V): listed by ConnectomeDB2025, NicheNet v1; predicted; PMID 11158588, 12682293
ITGB1+ITGA1: listed by CellPhoneDB v5, ICELLNET v2; Adhesion by Collagen/Integrin; adhesion-adhesion; ECM interaction: COL; PMID 15147720, 26857815, 16988024, 21421911
ITGB1+ITGA10: listed by CellPhoneDB v5, ICELLNET v2; Adhesion by Collagen/Integrin; adhesion-adhesion; ECM interaction: COL; PMID 15147720, 26857815, 16988024, 21421911
ITGB1+ITGA11: listed by CellPhoneDB v5, ICELLNET v2; Adhesion by Collagen/Integrin; adhesion-adhesion; ECM interaction: COL; PMID 15147720, 26857815, 16988024, 21421911
ITGB1+ITGA2: listed by CellPhoneDB v5, ICELLNET v2; Adhesion by Collagen/Integrin; adhesion-adhesion; ECM interaction: COL; PMID 15147720, 26857815, 16988024, 21421911
FLT1 (Vascular endothelial growth factor receptor 1): listed by NicheNet v1; predicted
ITGA1 (Integrin alpha-1): listed by NicheNet v2
ITGA10 (Integrin alpha-10): listed by NicheNet v2
ITGA11 (Integrin alpha-11): listed by NicheNet v2
ITGA2 (Integrin alpha-2): listed by NicheNet v2
PTCH1 (Protein patched homolog 1): listed by NicheNet v1; predicted
SELL (L-selectin): listed by NicheNet v1; predicted
SELP (P-selectin): listed by NicheNet v1; predicted